Pathway figure: The NLRP3 inflammasome regulates the DNA damage response pathway
Paper: Damage control: management of cellular stress by the NLRP3 inflammasome. Stefanie Haasken, et al. Eur J Immunol. ;43(8):10.1002/eji.201343848. PMC3807240, F1
Possible Homo sapiens genes, matched automatically to the figure's text: CASP1, OGG1, XIAP, BIRC3

Caption: The NLRP3 inflammasome regulates the DNA damage response pathway. In the model proposed by Licandro et al.[] oxidative DNA damage is induced in dendritic cells by monosodium urate (MSU) or high dose γ-radiation. Concurrent NLRP3 inflammasome activation results in (1) stabilization of p53 resulting in increased cell death; (2) a downregulation of pro-survival genes Xiap and Birc3; (3) a suppression of double-strand and base-excision DNA repair pathways.
